A drug

Properties:
* Formula: C16H25NO2
* Exact mass: 263.1885
* Mol weight: 263.37

Efficacy:
* Antidepressant, Serotonin-noradrenaline reuptake inhibitor (SNRI)

Diseases:
* Major depressive disorder

Targets:
* SLC6A4 (HTT)
* SLC6A2 (NAT1)

Pathways of the targets:
* Synaptic vesicle cycle (hsa04721)
* Serotonergic synapse (hsa04726)

Metabolism:
* Enzyme: CYP3A4, UGT

Class:
* Neuropsychiatric agent
* DG01658  Serotonin and norepinephrine reuptake inhibitor (SNRI)
* Metabolizing enzyme substrate
* DG01633  CYP3A/CYP3A4 substrate
* DG02913  CYP3A4 substrate
* DG02924  UGT substrate

The drug described above: Desvenlafaxine (INN)
KEGG drug D07793
Also called: Khedezla (TN)

Classification:
* Anatomical Therapeutic Chemical (ATC) classification > N NERVOUS SYSTEM > N06 PSYCHOANALEPTICS > N06A ANTIDEPRESSANTS > N06AX Other antidepressants > N06AX23 Desvenlafaxine
* USP drug classification > Antidepressants > SSRIs/SNRIs (Selective Serotonin Reuptake Inhibitors/Serotonin and Norepinephrine Reuptake Inhibitors) > Desvenlafaxine
* Drug groups > Neuropsychiatric agent > DG01658  Serotonin and norepinephrine reuptake inhibitor (SNRI) > DG00963  Desvenlafaxine
* Drug groups > Metabolizing enzyme substrate > DG01633  CYP3A/CYP3A4 substrate > DG02913  CYP3A4 substrate > DG00963  Desvenlafaxine
* Drug groups > Metabolizing enzyme substrate > DG02924  UGT substrate > DG00963  Desvenlafaxine
* Target-based classification of drugs > Transporters > Solute carrier family > SLC6 > SLC6A2 (NAT1)
* Target-based classification of drugs > Transporters > Solute carrier family > SLC6 > SLC6A4 (HTT)
* Drug metabolizing enzymes and transporters [br08309.html] > Drug metabolizing enzymes

Comment:
* ATC code: N06AX23
* Chemical structure group: DG00963
* Product (DG00963): D07793<US> D02570<US>

Cross-references:
* CAS: 93413-62-8
* PubChem: 96024490
* LigandBox: D07793
